SLC13A3
Organism: Homo sapiens
Identifier: Q8WWT9
Protein name: Na(+)/dicarboxylate cotransporter 3

Regulation collected from pathway and interaction resources:
1. PITX2 (Pituitary homeobox 2) induces transcription of SLC13A3 [ExTRI, TRRUST, DoRothEA confidence D; PMID 21873665]
2. Small molecules without a cited paper, each acts on SLC13A3: 30323, 31703 [CancerDrugsDB]

Intercellular roles and location: cell surface, extracellular, intracellular, peripheral, plasma membrane, receptor, transmembrane, transporter